Drug: Cefiderocol sulfate tosylate (USAN)
KEGG drug D11013
Also called: Cefiderocol tosilate sulfate hydrate (JAN); Cefiderocol sulfate tosilate; Fetroja (TN); Fetcroja (TN)

Properties:
- Formula: (C30H34ClN7O10S2)3. (C7H8O3S)4. H2SO4. xH2O

Efficacy:
- Antibacterial, Cell wall biosynthesis inhibitor

Targets:
- penicillin binding protein

Interactions:
- DDI search

Class:
- Antibacterial
- DG01710  beta-Lactam antibiotic
- DG01714  Cephalosporin skeleton group
- DG01488  Cephem

Classification:
- Anatomical Therapeutic Chemical (ATC) classification > J ANTIINFECTIVES FOR SYSTEMIC USE > J01 ANTIBACTERIALS FOR SYSTEMIC USE > J01D OTHER BETA-LACTAM ANTIBACTERIALS > J01DI Other cephalosporins and penems > J01DI04 Cefiderocol
- USP drug classification > Antibacterials > Beta-lactam, Cephalosporins > Cefiderocol
- Therapeutic category of drugs in Japan > 6  Agents against pathologic organisms and parasites > 61  Antibiotics > 612  Acting mainly on gram-negative bacteria > 6129  Others
- Drug groups > Antibacterial > DG01710  beta-Lactam antibiotic > DG01714  Cephalosporin skeleton group > DG01488  Cephem > DG02976  Cefiderocol
- Antimicrobials > Antibacterials > Cell wall biosynthesis inhibitor, beta-lactam > Other cephalosporin
- New drug approvals in the USA [br08319.html] > New molecular entities and new therapeutic biological products
- New drug approvals in Europe [br08329.html] > European public assessment reports (EPAR) authorised medicine
- New drug approvals in Japan [br08318.html] > Drugs with new active ingredients
- New drug approvals in the USA, Europe and Japan [br08328.html] > Approval dates by FDA, EMA and PMDA

Comment:
- Siderophore cephalosporin
- Treatment of complicated urinary tract infections (cUTIs), including pyelonephritis
- Therapeutic category: 6129
- ATC code: J01DI04
- Chemical structure group: DG02976
- Product (DG02976): D11013<JP/US>

Cross-references:
- PubChem: 346930791
